MNXR161443: Phospholipid: diacylglycerol acyltransferase (16:1(9Z)/14:0/18:2(9Z,12Z))

Reaction: 1,2-Diacyl-sn-glycerol(16:1(9Z)/14:0) (MNXM1091519) + Phosphatidylcholine(22:6(4Z,7Z,10Z,13Z,16Z,19Z)/18:2(9Z,12Z)) (MNXM1093814) = 1-22:6(4Z,7Z,10Z,13Z,16Z,19Z)-2-lysophosphatidylcholine (MNXM1091655) + Triacylglycerol (16:1(9Z)/14:0/18:2(9Z,12Z)) (MNXM1094188)
Not balanced or not checked.
Compounds:
- 1,2-Diacyl-sn-glycerol(16:1(9Z)/14:0) (MNXM1091519; biggM:12dgr1619Z140)
- Phosphatidylcholine(22:6(4Z,7Z,10Z,13Z,16Z,19Z)/18:2(9Z,12Z)) (MNXM1093814; biggM:pc226n3182n6)
- 1-22:6(4Z,7Z,10Z,13Z,16Z,19Z)-2-lysophosphatidylcholine (MNXM1091655; biggM:1agpc226)
- Triacylglycerol (16:1(9Z)/14:0/18:2(9Z,12Z)) (MNXM1094188; biggM:tag1619Z140182n6)

The same reaction in each source database:
- BiGG PLDAGAT_HDE_MYRS_LNA_PC_8_c (Phospholipid: diacylglycerol acyltransferase (16:1(9Z)/14:0/18:2(9Z,12Z))): 1-22:6(4Z,7Z,10Z,13Z,16Z,19Z)-2-lysophosphatidylcholine + Triacylglycerol (16:1(9Z)/14:0/18:2(9Z,12Z)) = 1,2-Diacyl-sn-glycerol(16:1(9Z)/14:0) + Phosphatidylcholine(22:6(4Z,7Z,10Z,13Z,16Z,19Z)/18:2(9Z,12Z))
